EC 1.14.13.7: phenol 2-monooxygenase (NADPH) (BRENDA) (part 2 of 3)

Cafaro, V.; Notomista, E.; Capasso, P.; Di Donato, A. Regiospecificity of two multicomponent monooxygenases from Pseudomonas stutzeri OX1: molecular basis for catabolic adaptation of this microorganism to methylated aromatic compounds (2005), Appl. Environ. Microbiol., 71, 4736-4743.
Organisms: Pseudomonas stutzeri, Pseudomonas stutzeri OX1
Substrates and products: 2 2-cresol + NADPH + O2 -> 3-methylcatechol + 4-methylcatechol + NADP+ + H2O [Pseudomonas stutzeri]; 2 2-xylene + 2 NADPH + 2 H+ + 2 O2 -> 2,3-dimethylphenol + 3,4-dimethylphenol + 2 NADP+ + 2 H2O [Pseudomonas stutzeri, Pseudomonas stutzeri OX1]; 3 toluene + 3 NADPH + 3 H+ + 3 O2 -> 2-cresol + 3-cresol + 4-cresol + 3 NADP+ + 3 H2O (regioselectivity, overview) [Pseudomonas stutzeri, Pseudomonas stutzeri OX1]; 3-cresol + NADPH + O2 -> 3-methylcatechol + 4-methylcatechol + NADP+ + H2O [Pseudomonas stutzeri]; 4-cresol + NADPH + O2 -> 4-methylcatechol + NADP+ + H2O (best substrate) [Pseudomonas stutzeri]; benzene + NADPH + O2 + H+ -> phenol + NADP+ + H2O [Pseudomonas stutzeri, Pseudomonas stutzeri OX1]; the enzyme hydroxylates benzenes to catechols via the intermediate production of phenols [Pseudomonas stutzeri, Pseudomonas stutzeri OX1]; phenol + NADPH + O2 -> catechol + NADP+ + H2O [Pseudomonas stutzeri, Pseudomonas stutzeri OX1]
Cofactors: NADPH [Pseudomonas stutzeri]
KM: kinetics and regioselectivity, overview [Pseudomonas stutzeri]; 0.0006 mM for phenol (25°C, recombinant enzyme) [Pseudomonas stutzeri]; 0.0006 mM for 4-Cresol (25°C, recombinant enzyme) [Pseudomonas stutzeri]; 0.0018 mM for 3-cresol (25°C, recombinant enzyme) [Pseudomonas stutzeri]; 0.0031 mM for 2-Cresol (25°C, recombinant enzyme) [Pseudomonas stutzeri]; 0.022 mM for Toluene (25°C, recombinant enzyme) [Pseudomonas stutzeri]; 0.025 mM for Benzene (25°C, recombinant enzyme) [Pseudomonas stutzeri]; 0.0325 mM for 2-xylene (25°C, recombinant enzyme) [Pseudomonas stutzeri]
kcat: 0.1 s-1 for Benzene (25°C, recombinant enzyme) [Pseudomonas stutzeri]; 0.125 s-1 for 2-xylene (25°C, recombinant enzyme) [Pseudomonas stutzeri]; 0.15 s-1 for Toluene (25°C, recombinant enzyme) [Pseudomonas stutzeri]; 0.61 s-1 for 3-cresol (25°C, recombinant enzyme) [Pseudomonas stutzeri]; 0.77 s-1 for 4-Cresol (25°C, recombinant enzyme) [Pseudomonas stutzeri]; 0.95 s-1 for 2-Cresol (25°C, recombinant enzyme) [Pseudomonas stutzeri]; 1.02 s-1 for phenol (25°C, recombinant enzyme) [Pseudomonas stutzeri]
Subunits: the enzyme is a multicomponent monooxygenase [Pseudomonas stutzeri]
Temperature optimum: 25 °C (assay at) [Pseudomonas stutzeri]
Cloning: the enzyme is encoded in the ph operon, expression in Escherichia coli strain JM109 [Pseudomonas stutzeri]
Names used: phenol hydroxylase [Pseudomonas stutzeri]

Cafaro, V.; Notomista, E.; Capasso, P.; Di Donato, A. Mutation of glutamic acid 103 of toluene o-xylene monooxygenase as a means to control the catabolic efficiency of a recombinant upper pathway for degradation of methylated aromatic compounds (2005), Appl. Environ. Microbiol., 71, 4744-4750.
Organisms: Pseudomonas stutzeri, Pseudomonas stutzeri OX1
Natural substrates and products: 2 2-xylene + 2 NADPH + 2 H+ + 2 O2 -> 2,3-dimethylphenol + 3,4-dimethylphenol + 2 NADP+ + 2 H2O [Pseudomonas stutzeri, Pseudomonas stutzeri OX1]; 3 toluene + 3 NADPH + 3 H+ + 3 O2 -> 2-cresol + 3-cresol + 4-cresol + 3 NADP+ + 3 H2O [Pseudomonas stutzeri, Pseudomonas stutzeri OX1]; phenol + NADPH + O2 -> catechol + NADP+ + H2O [Pseudomonas stutzeri, Pseudomonas stutzeri OX1]
Cofactors: NADPH [Pseudomonas stutzeri]
Variants: production ToMO mutants with modified regioselectivity compared with the regioselectivity of the wild-type protein in order to alter the ability of the recombinant upper pathway to produce methylcatechol isomers from toluene and to produce 3,4-dimethylcatechol from o-xylene, the combination of ToMO mutant E103G and phenol oxidase increases the production of 4-methylcatechol from toluene and the formation of 3,4-dimethylcatechol from o-xylene, overview [Pseudomonas stutzeri]
Cloning: co-expression with wild-type or E103 mutant toluene o-xylene monooxygenases in Escherichia coli strain JM109 [Pseudomonas stutzeri]
Names used: phenol hydroxylase [Pseudomonas stutzeri]

Kagle, J.; Hay, A.G. Phenylacetylene reversibly inhibits the phenol hydroxylase of Pseudomonas sp. CF600 at high concentrations but is oxidized at lower concentrations (2006), Appl. Microbiol. Biotechnol., 72, 306-315.
Organisms: Pseudomonas sp., Pseudomonas sp. CF 600
Natural substrates and products: 2 ethynylbenzene + NADPH + 3 O2 -> 2-ethynylphenol + 2-hydroxy-6-oxo-octa-2,4-dien-7-ynoic acid + NADP+ + H2O (substrate only for phenol-grown cells) [Pseudomonas sp., Pseudomonas sp. CF 600]; 3 toluene + 3 NADPH + 3 H+ + 3 O2 -> 2-cresol + 3-cresol + 4-cresol + 3 NADP+ + 3 H2O [Pseudomonas sp., Pseudomonas sp. CF 600]; benzene + NADPH + O2 + H+ -> phenol + NADP+ + H2O [Pseudomonas sp., Pseudomonas sp. CF 600]; phenol + NADPH + O2 -> catechol + NADP+ + H2O [Pseudomonas sp., Pseudomonas sp. CF 600]
Substrates and products: 2 ethynylbenzene + NADPH + 3 O2 -> 2-ethynylphenol + 2-hydroxy-6-oxo-octa-2,4-dien-7-ynoic acid + NADP+ + H2O (product: product identification by GC-MS) [Pseudomonas sp., Pseudomonas sp. CF 600]
Cofactors: NADPH [Pseudomonas sp.]
Inhibitors (-): ethynylbenzene (reversible, competitive inhibition at concentrations above 1 mM) [Pseudomonas sp.]
Source tissue: culture condition:phenol-grown cell [Pseudomonas sp.]
pH optimum: 7.4 (assay at) [Pseudomonas sp.]
Temperature optimum: 22 °C (assay at room temperature) [Pseudomonas sp.]
Names used: phenol hydroxylase [Pseudomonas sp.]

Merimaa, M.; Heinaru, E.; Liivak, M.; Vedler, E.; Heinaru, A. Grouping of phenol hydroxylase and catechol 2,3-dioxygenase genes among phenol- and p-cresol-degrading Pseudomonas species and biotypes (2006), Arch. Microbiol., 186, 287-296.
Organisms: Pseudomonas sp.
Protein: diverse strains, overview
Cloning: DNA and amino acid sequence determination and analysis of diverse strains and their genes encoding the enzyme, phylogenetic analysis, sequence comparisons, overview
Names used: phenol hydroxylase

Sazinsky, M.H.; Dunten, P.W.; McCormick, M.S.; Didonato, A.; Lippard, S.J. X-ray structure of a hydroxylase-regulatory protein complex from a hydrocarbon-oxidizing multicomponent monooxygenase, Pseudomonas sp. OX1 phenol hydroxylase (2006), Biochemistry, 45, 15392-15404.
Organisms: Pseudomonas sp., Pseudomonas sp. OX1
Reaction and mechanism: phenol + NADPH + H+ + O2 = catechol + NADP+ + H2O (catalytic mechanism, conformational changes upon binding of the regulatory protein comonent and effects on catalytic activity) [Pseudomonas sp.]
Substrates and products: the enzyme is a hydrocarbon-oxidizing multicomponent monooxygenase, important for activity is formation of a complex between the hydroxylase and a regulatory protein component [Pseudomonas sp., Pseudomonas sp. OX1]
Metals and ions: Fe2+ (the enzyme contains dinuclear iron active site, structure with a Fe(II)Fe(III) oxidation state, helix E comprises part of the iron-coordinating four-helix bundle) [Pseudomonas sp.]
Subunits: the regulatory protein component binds in a canyon on one side of the (alpha,beta)2 enzyme dimer, contacting alpha-subunit helices A, E, and F about 12 A above the diiron core [Pseudomonas sp.]
Crystal structure: native and SeMet forms of the phenol hydroxylase in complex with its regulatory protein, hanging drop vapor diffusion method, 20°C, 0.035 mM enzyme in 10 mM MES, pH 7.1, and 10% glycerol is mixed with an equal volume of crystallization buffer containing 100 mM Tris, pH 7.0, 150 mM Na2MoO4, 5% glycerol, and 17-20% PEG 8000 (w/w), X-ray diffraction structure determination and analysis at 2.3 Å resolution, molecular replacement, Single-wavelength anomalous dispersion data for the selenomethionine derivative [Pseudomonas sp.]
Cloning: co-expression of phenol hydroxylase with the regulatory protein in Escherichia coli JM109, expression of selenomethionine-enzyme in Escherichia coli strain BL21(DE3) [Pseudomonas sp.]
Names used: phenol hydroxylase [Pseudomonas sp.]; PHH [Pseudomonas sp.]

Tsai, S.C.; Tsai, L.D.; Li, Y.K. An isolated Candida albicans TL3 capable of degrading phenol at large concentration (2005), Biosci. Biotechnol. Biochem., 69, 2358-2367.
Organisms: Candida albicans, Candida albicans TL3
Natural substrates and products: phenol + NADPH + O2 -> catechol + NADP+ + H2O (high phenol degradation activity in vivo in strain TL3, catabolic pathway overview) [Candida albicans, Candida albicans TL3]
Substrates and products: phenol + NADPH + O2 -> catechol + NADP+ + H2O [Candida albicans, Candida albicans TL3]
Cofactors: NADPH [Candida albicans]
KM: 1.7 mM for phenol [Candida albicans]
Specific activity: 0.083 µmol/min/mg (cells grown at 30°C on phenol as sole carbon source) [Candida albicans]; 0.087 µmol/min/mg (cells grown at 25°C on phenol as sole carbon source) [Candida albicans]
Source tissue: culture condition:phenol-grown cell (optimal growth at 25-30°C) [Candida albicans]
pH optimum: 7.6 (assay at) [Candida albicans]
Temperature optimum: 25 °C (in vitro assay at) [Candida albicans]; 30 °C (in vivo assay at) [Candida albicans]
Application: environmental protection (the enzyme is useful in degradation of industrial pollutants) [Candida albicans]; industry (the enzyme is useful in degradation of industrial pollutants) [Candida albicans]
Names used: phenol hydroxylase [Candida albicans]

Kim, J.Y.; Kim, J.K.; Lee, S.O.; Kim, C.K.; Lee, K. Multicomponent phenol hydroxylase-catalysed formation of hydroxyindoles and dyestuffs from indole and its derivatives (2005), Lett. Appl. Microbiol., 41, 163-168.
Organisms: Pseudomonas sp.
Protein: strains KL28 and KL33
Natural substrates and products: phenol degradation pathway, overview; phenol + NADPH + O2 -> catechol + NADP+ + H2O
Substrates and products: 2-methylindole + NADPH + O2 -> ?; 3-cyanoindole + NADPH + O2 -> ? (substrate only of strain KL28); 4-hydroxyindole + NADPH + O2 -> ?; 4-methoxyindole + NADPH + O2 -> ? (substrate only of strain KL28); 4-methylindole + NADPH + O2 -> ? (substrate only of strain KL28); 5-aminoindole + NADPH + O2 -> ?; 5-fluoroindole + NADPH + O2 -> ? (substrate only of strain KL33); 5-hydroxyindole + NADPH + O2 -> ?; 5-methoxyindole + NADPH + O2 -> ?; 5-methylindole + NADPH + O2 -> ? (substrate only of strain KL33); 6-chloroindole + NADPH + O2 -> ? (substrate only of strain KL33); 6-methoxyindole + NADPH + O2 -> ?; 6-methylindole + NADPH + O2 -> ? (substrate only of strain KL33); 7-chloroindole + NADPH + O2 -> ? (substrate only of strain KL33); 7-methylindole + NADPH + O2 -> ?; indole + NADPH + O2 -> 7-hydroxyindole + NADP+ + H2O; the enzyme is a multicomponent phenol hydroxylase, production of dyes from indole derivatives by recombinant enzymes expressed in Escherichia coli, substrate specificities of the enzyme from strain KL28 and KL33, the products formed by the enzyme from the two strain are different, detailed overview; oxindole + NADPH + O2 -> ?
Cofactors: NADPH
Source tissue: strain KL28 is a strain that can grow on n-alkylphenols as a carbon and energy source
Cloning: expression of enzyme from strain KL33 and KL28 in Escherichia coli
Application: synthesis (the multicomponent phenol hydroxylases can be used as biocatalysts for producing dyes, e.g. indigo, and hydroxyindoles such as 7-hydroxyindole from indole and its derivatives, overview, multicomponent phenol hydroxylases may serve as potential agents for organic syntheses as well as bioremediation)
Names used: multicomponent phenol hydroxylase

Viggor, S.; Heinaru, E.; Kuennapas, A.; Heinaru, A. Evaluation of different phenol hydroxylase-possessing phenol-degrading pseudomonads by kinetic parameters (2008), Biodegradation, 19, 759-769.
Organisms: Pseudomonas fluorescens, Pseudomonas mendocina, Pseudomonas putida
Protein: gene pheBA, single and multicomponent enzyme containing strains C PC24, F PC20, C PC31, F P69, B PC18, and F PC17 [Pseudomonas fluorescens]; multicomponent enzyme containing strain PC1 [Pseudomonas mendocina]; gene pheBA, single and multicomponent enzyme containing strains B PC30, B PC16, and EST1412 [Pseudomonas putida]
Natural substrates and products: phenol + NADH + H+ + O2 -> catechol + NAD+ + H2O [Pseudomonas fluorescens, Pseudomonas putida, Pseudomonas mendocina]
Cofactors: NADH [Pseudomonas fluorescens, Pseudomonas putida, Pseudomonas mendocina]
Inhibitors (-): phenol [Pseudomonas fluorescens, Pseudomonas mendocina, Pseudomonas putida]
Ki: 1.99 mM for phenol (strain F P69) [Pseudomonas fluorescens]; 2.52 mM for phenol (strain B PC18) [Pseudomonas fluorescens]; 3.44 mM for phenol (strain F PC20) [Pseudomonas fluorescens]; 3.56 mM for phenol (strain F PC17) [Pseudomonas fluorescens]; 3.84 mM for phenol (strain B PC16) [Pseudomonas putida]; 4.31 mM for phenol (strain C PC31) [Pseudomonas fluorescens]; 4.4 mM for phenol (strain B PC30) [Pseudomonas putida]; 7.44 mM for phenol (strain C PC24) [Pseudomonas fluorescens]; 7.57 mM for phenol (strain EST1412) [Pseudomonas putida]; 9.41 mM for phenol (strain PC1) [Pseudomonas mendocina]
KM: kinetic analysis [Pseudomonas mendocina]; kinetic analysis of the enzyme from different strains, overview [Pseudomonas fluorescens, Pseudomonas putida]; 0.0013 mM for phenol (strain B PC30) [Pseudomonas putida]; 0.0014 mM for phenol (strain B PC18) [Pseudomonas fluorescens]; 0.0017 mM for phenol (strain PC1) [Pseudomonas mendocina]; 0.0019 mM for phenol (strain F PC17) [Pseudomonas fluorescens]; 0.0024 mM for phenol (strain B PC16) [Pseudomonas putida]; 0.0128 mM for phenol (strain C PC31) [Pseudomonas fluorescens]; 0.0128 mM for phenol (strain EST1412) [Pseudomonas putida]; 0.0131 mM for phenol (strain F PC20) [Pseudomonas fluorescens]; 0.0214 mM for phenol (strain C PC24) [Pseudomonas fluorescens]; 0.0271 mM for phenol (strain F P69) [Pseudomonas fluorescens]
Cloning: DNA and amino acid sequence determination and analysis, expression analysis [Pseudomonas mendocina]; gene pheBA, DNA and amino acid sequence determination and analysis, expression analysis [Pseudomonas fluorescens, Pseudomonas putida]
Application: degradation (phenol degradation, among kinetic parameters of growth, the maximum specific growth rate significantly affects the rate of contaminant degradation and is therefore an important parameter to characterise microbes in biological reatment systems) [Pseudomonas fluorescens, Pseudomonas putida, Pseudomonas mendocina]
Names used: Mph [Pseudomonas fluorescens, Pseudomonas putida, Pseudomonas mendocina]; multicomponent PH [Pseudomonas fluorescens, Pseudomonas putida, Pseudomonas mendocina]; phenol hydroxylase [Pseudomonas fluorescens, Pseudomonas putida, Pseudomonas mendocina]; single-component PH [Pseudomonas fluorescens, Pseudomonas putida]; SPH [Pseudomonas fluorescens, Pseudomonas putida]

Gerginova, M.; Manasiev, J.; Shivarova, N.; Alexieva, Z. Influence of various phenolic compounds on phenol hydroxylase activity of a Trichosporon cutaneum strain (2007), Z. Naturforsch. C, 62, 83-86.
Organisms: Cutaneotrichosporon cutaneum, Cutaneotrichosporon cutaneum R57
Natural substrates and products: phenol + NADPH + H+ + O2 -> catechol + NADP+ + H2O [Cutaneotrichosporon cutaneum, Cutaneotrichosporon cutaneum R57]
Substrates and products: 2-hydroxyphenol + NADPH + H+ + O2 -> ? (about 70% of the activity with phenol) [Cutaneotrichosporon cutaneum, Cutaneotrichosporon cutaneum R57]; 2-nitrophenol + NADPH + H+ + O2 -> ? (about 80% of the activity with phenol) [Cutaneotrichosporon cutaneum, Cutaneotrichosporon cutaneum R57]; 3-hydroxyphenol + NADPH + H+ + O2 -> ? (about 60% of the activity with phenol) [Cutaneotrichosporon cutaneum, Cutaneotrichosporon cutaneum R57]; 3-nitrophenol + NADPH + H+ + O2 -> ? (about 45% of the activity with phenol) [Cutaneotrichosporon cutaneum]; 4-hydroxyphenol + NADPH + H+ + O2 -> ? (about 120% of the activity with phenol) [Cutaneotrichosporon cutaneum]; 4-nitrophenol + NADPH + H+ + O2 -> ? (about 50% of the activity with phenol) [Cutaneotrichosporon cutaneum]; the enzyme hydroxylates phenol and several different toxic phenol derivatives, e.g. cresols, nitrophenols and hydroxyphenols, substrate specificity, overview [Cutaneotrichosporon cutaneum, Cutaneotrichosporon cutaneum R57]
Cofactors: NADPH [Cutaneotrichosporon cutaneum]
Source tissue: culture condition:phenol-grown cell [Cutaneotrichosporon cutaneum]
pH optimum: 7.6 (assay at) [Cutaneotrichosporon cutaneum]
Names used: phenol hydroxylase [Cutaneotrichosporon cutaneum]

Manasiev, J.; Gerginova, M.; Yemendzhiev, H.; Peneva, N.; Alexieva, Z. Molecular analysis of phenol-degrading microbial strains (2008), Z. Naturforsch. C, 63, 133-138.
Organisms: Cutaneotrichosporon cutaneum, no activity in Escherichia coli, no activity in Escherichia coli JM109, no activity in Lactobacillus acidophilus
Protein: strain NBIMCC 2414, strain ATCC 46490, and strain ATCC 58094, isolated from different waste waters, gene phyA [Cutaneotrichosporon cutaneum]; strain ATCC 4356 [no activity in Lactobacillus acidophilus]
Natural substrates and products: phenol + NADPH + H+ + O2 -> catechol + NADP+ + H2O [Cutaneotrichosporon cutaneum]
Substrates and products: phenol + NADPH + H+ + O2 -> catechol + NADP+ + H2O (the enzyme catalyzes the conversion of phenols to their 2-diol derivatives) [Cutaneotrichosporon cutaneum]
Cofactors: NADPH [Cutaneotrichosporon cutaneum]
Cloning: gene phyA, DNA and amino acid sequence determinations from different strains and analysis, expression analysis, expression of the enzymes from strains R57 and ATCC 46490 in Saccharomyces cerevisiae [Cutaneotrichosporon cutaneum]
Names used: phenol hydroxylase [Cutaneotrichosporon cutaneum]

Omokoko, B.; Jaentges, U.K.; Zimmermann, M.; Reiss, M.; Hartmeier, W. Isolation of the phe-operon from G. stearothermophilus comprising the phenol degradative meta-pathway genes and a novel transcriptional regulator (2008), BMC Microbiol., 8, 197.
Organisms: Geobacillus stearothermophilus
Function: physiological function (the enzyme is a component of the operon encoding the meta-pathway genes, it catalyzes the first step of the phenol degradative meta-pathway)

Zhu, C.; Zhang, L.; Zhao, L. Molecular cloning, genetic organization of gene cluster encoding phenol hydroxylase and catechol 2,3-dioxygenase in Alcaligenes faecalis IS-46 (2008), World J. Microbiol. Biotechnol., 24, 1687-1695.
Organisms: Alcaligenes faecalis, Alcaligenes faecalis IS-46, Alcaligenes faecalis IS-67, Alcaligenes sp. IS-46
Protein: A5HMH6, A5HMH7, A5HMH8, A5HMH9, A5HMI0, A5HMI1 [Alcaligenes faecalis, Alcaligenes faecalis IS-46]; Q6V9W5 [Alcaligenes sp. IS-46]
Substrates and products: phenol + NAD(P)H + H+ + O2 -> catechol + NAD(P)+ + H2O [Alcaligenes faecalis, Alcaligenes sp. IS-46, Alcaligenes faecalis IS-67]; phenol + O2 -> ? (assay at 28°C, pH 6.8-7.0, concentration of phenol diversify from 25 mg/l to 800 mg/l) [Alcaligenes faecalis, Alcaligenes faecalis IS-67]; phenol + O2 -> ? (utilize phenol as sole carbon and energy source, concentration of phenol diversify from 25 mg/l to 1000 mg/l, assay at 28°C, pH 6.8-7.0) [Alcaligenes faecalis, Alcaligenes faecalis IS-46]
Inhibitors (-): strain IS-67 could not grow in medium supplemented with 1000 mg/l of phenol [Alcaligenes faecalis]
Source tissue: isolated from Alcaligenes faecalis strains from activated sludge of an industrial coking wastewater treatment plant [Alcaligenes faecalis, Alcaligenes sp. IS-46]
pH range: 6.8-7 [Alcaligenes faecalis]; 6.8-7 (assay at) [Alcaligenes faecalis]
Temperature optimum: 28 °C [Alcaligenes faecalis]; 28 °C (assay at) [Alcaligenes faecalis]
Cloning: a 7.6 kb SalI fragment of pZC1115 containing LmPH gene subcloned to pUC19 vector, resulting in recombinant plasmid pME08. Expressed in Escherichia coli DH5alpha [Alcaligenes faecalis, Alcaligenes sp. IS-46]; expression in Escherichia coli LE392 [Alcaligenes faecalis]
Names used: LmPH [Alcaligenes faecalis, Alcaligenes sp. IS-46]; Mph [Alcaligenes faecalis, Alcaligenes sp. IS-46]; multicomponent phenol hydroxylase [Alcaligenes faecalis, Alcaligenes sp. IS-46]; phenol hydroxylase [Alcaligenes faecalis, Alcaligenes sp. IS-46]

Basile, L.A.; Erijman, L. Quantitative assessment of phenol hydroxylase diversity in bioreactors using a functional gene analysis (2008), Appl. Microbiol. Biotechnol., 78, 863-872.
Organisms: uncultured microorganism
Protein: A5YUW2, A5YUW3, A5YUW6, A5YUY2, A5YUY5, A5YUY6, A5YUY7, A5YUZ3, A5YUZ5, A5YUZ6, A5YUZ7, A5YUZ8, A5YUZ9, A5YV00, A5YV01, A5YV02, A5YV03, A5YV04, A5YV05, A5YV06, A5YV08, A5YV10, A5YV11, A5YV12, A5YV13, A5YV14, A5YV15, A5YV16, A5YV18, A5YV19, A5YV20
Substrates and products: phenol + NAD(P)H + H+ + O2 -> catechol + NAD(P)+ + H2O (phenol degradation in the activated sludge depends on the combined activity of a number of redundant species)
Source tissue: from bacterial communities from laboratory-scale activated sludge
Names used: LmPH; phenol hydroxylase

Zhan, Y.; Yu, H.; Yan, Y.; Ping, S.; Lu, W.; Zhang, W.; Chen, M.; Lin, M. Benzoate catabolite repression of the phenol degradation in Acinetobacter calcoaceticus PHEA-2 (2009), Curr. Microbiol., 59, 368-373.
Organisms: Acinetobacter calcoaceticus
Protein: strains PHEA-2 or PHEA-12
Substrates and products: phenol + NAD(P)H + H+ + O2 -> catechol + NAD(P)+ + H2O
Inhibitors (-): benzoate causes transcriptional repression of phenol utilization by transcriptional inhibition of the mph operon. MphR encoding the transcriptional activator and mphN encoding the largest subunit of multi-component phenol hydroxylase in the benA mutant are significantly downregulated (about 7- and 70fold) on the basis of mRNA levels when benzoate is added to the medium
Expression: down-regulated (expression of mphN encoding the largest subunit of multi-component phenol hydroxylase is reduced 70fold in the presence of both phenol and benzoate. Repression of mphN transcription is specifically released in the presence of benzoate)
Names used: MphN; multi-component phenol hydroxylase

Nebe, J.; Baldwin, B.; Kassab, R.; Nies, L.; Nakatsu, C. Quantification of aromatic oxygenase genes to evaluate enhanced bioremediation by oxygen releasing materials at a gasoline-contaminated site (2009), Environ. Sci. Technol., 43, 2029-2034.
Organisms: uncultured microorganism
Substrates and products: phenol + NAD(P)H + H+ + O2 -> catechol + NAD(P)+ + H2O
Activators (+): following injection, dissolved oxygen increases, whereas benzene, toluene, ethylbenzene, and xylene concentrations decrease, and copies of PHE and and ring-hydroxylating toluene monooxygenase (RMO) increase indicating growth of benzene, toluene, ethylbenzene, and xylene-utilizing bacteria harboring the RMO/PHE pathway
Function: metabolism (the enzyme is an indicator of aerobic benzene, toluene, ethylbenzene, and xylenes biodegradation potential)
Source tissue: microorganisms from impacted wells from an operating gasoline station with dissolved benzene, toluene, ethylbenzene, and xylene concentrations ranging from 3128 to less than 5 microg/l
Names used: PHE; phenol hydroxylase

Dong, X.; Hong, Q.; He, L.; Jiang, X.; Li, S. Characterization of phenol-degrading bacterial strains isolated from natural soil (2008), Int. Biodeter. Biodegrad., 62, 257-262.
Organisms: Acinetobacter sp. PND-4, Acinetobacter sp. PND-5, Comamonas sp. PND-3, Cupriavidus sp. PND-6, Pseudomonas sp. PND-1, Pseudomonas sp. PND-2
Protein: A5Z0R4 [Acinetobacter sp. PND-4]; A5Z0R5 [Acinetobacter sp. PND-5]; A7L9S9 [Comamonas sp. PND-3]; A7L9T0 [Cupriavidus sp. PND-6]; A7L9S7 [Pseudomonas sp. PND-1]; A7L9S8 [Pseudomonas sp. PND-2]
Substrates and products: phenol + NAD(P)H + H+ + O2 -> catechol + NAD(P)+ + H2O (can tolerate the phenol concentration up to 1 mM, harbors the both ortho and meta fission pathways simultaneously) [Comamonas sp. PND-3]; phenol + NAD(P)H + H+ + O2 -> catechol + NAD(P)+ + H2O (can tolerate the phenol concentration up to 6 mM, degrades phenol through catechol ortho fission pathway) [Pseudomonas sp. PND-1, Pseudomonas sp. PND-2, Acinetobacter sp. PND-4, Acinetobacter sp. PND-5]; phenol + NAD(P)H + H+ + O2 -> catechol + NAD(P)+ + H2O (can tolerate the phenol concentration up to 6 mM, harbors the both ortho and meta fission pathways simultaneously) [Cupriavidus sp. PND-6]
Application: potential application of LmPH as a molecular marker for the phylogenetic analysis of phenol-degrading strains [Pseudomonas sp. PND-1, Pseudomonas sp. PND-2, Comamonas sp. PND-3, Acinetobacter sp. PND-4, Acinetobacter sp. PND-5, Cupriavidus sp. PND-6]
Names used: LmPH [Pseudomonas sp. PND-1, Pseudomonas sp. PND-2, Comamonas sp. PND-3, Acinetobacter sp. PND-4, Acinetobacter sp. PND-5, Cupriavidus sp. PND-6]; multicomponent phenol hydroxylase [Pseudomonas sp. PND-1, Pseudomonas sp. PND-2, Comamonas sp. PND-3, Acinetobacter sp. PND-4, Acinetobacter sp. PND-5, Cupriavidus sp. PND-6]

Yemendzhiev, H.; Gerginova, M.; Krastanov, A.; Stoilova, I.; Alexieva, Z. Growth of Trametes versicolor on phenol (2008), J. Ind. Microbiol. Biotechnol., 35, 1309-1312.
Organisms: Trametes versicolor, Trametes versicolor 1
Substrates and products: phenol + NAD(P)H + H+ + O2 -> catechol + NAD(P)+ + H2O [Trametes versicolor, Trametes versicolor 1]
Specific activity: 0.333 µmol/min/mg [Trametes versicolor]
pH optimum: 6.5 (complete utilization of 0.5 g/l phenol in 6 days) [Trametes versicolor]
Names used: phenol hydroxylase [Trametes versicolor]

Izzo, V.; Leo, G.; Scognamiglio, R.; Troncone, L.; Birolo, L.; Di Donato, A. PHK from phenol hydroxylase of Pseudomonas sp. OX1. Insight into the role of an accessory protein in bacterial multicomponent monooxygenases (2011), Arch. Biochem. Biophys., 505, 48-59.
Organisms: Pseudomonas sp., Pseudomonas sp. OX1
Natural substrates and products: phenol + NADPH + H+ + O2 -> catechol + NADP+ + H2O [Pseudomonas sp., Pseudomonas sp. OX1]
Substrates and products: phenol + NADPH + H+ + O2 -> catechol + NADP+ + H2O (monitoring the production of catechol in a continuous coupled assay with recombinant catechol 2,3-dioxygenase from Pseudomonas sp. OX1) [Pseudomonas sp., Pseudomonas sp. OX1]
Metals and ions: Fe2+ (PHK, the accessory component of the phenol hydroxylase, may be responsible for enhancing iron incorporation into the active site of the apo-hydroxylase) [Pseudomonas sp.]
Inhibitors (-): accessory component PHK of phenol hydroxylase (the accessory component of the phenol hydroxylase mediates inhibition of phenol hydroxylase activity, overview) [Pseudomonas sp.]
Function: PHK, the accessory component of the phenol hydroxylase, is neither involved in the catalytic activity of the phenol hydroxylase complex nor required for the assembly of apo-hydroxylase, but may be responsible for enhancing iron incorporation into the active site of the apo-hydroxylase [Pseudomonas sp.]
Subunits: dimer (2 * 10235.27, PHK accessory protein, mass spectrometry) [Pseudomonas sp.]; the phenol hydroxylase complex possesses the PHL, PHN, PHO, PHM, and PHK subunits [Pseudomonas sp.]
Molecular weight: 25500 Da (PHK accessory protein) [Pseudomonas sp.]
pH optimum: 7 (assay at) [Pseudomonas sp.]
Temperature optimum: 25 °C (assay at) [Pseudomonas sp.]
Cloning: expression of the phenol hydroxylase gene cluster in Escherichia coli strain JM109 in the absence or presence of the phk gene [Pseudomonas sp.]
Purification: recombinant PHK, the accessory component of the phenol hydroxylase, from Escherichia coli [Pseudomonas sp.]
Names used: phenol hydroxylase [Pseudomonas sp.]

Ma, F.; Shi, S.N.; Sun, T.H.; Li, A.; Zhou, J.T.; Qu, Y.Y. Biotransformation of benzene and toluene to catechols by phenol hydroxylase from Arthrobacter sp. W1 (2013), Appl. Microbiol. Biotechnol., 97, 5097-5103.
Organisms: Arthrobacter sp.
Substrates and products: benzene + NADPH + H+ + O2 -> phenol + NADP+; m-cresol + NADPH + H+ + O2 -> 3-methylcatechol + 4-methylcatechol + NADP+ (product: 95% 3-methylcatechol, 5% 4-methylcatechol); phenol + NADPH + H+ + O2 -> catechol + NADP+; toluene + NADPH + H+ + O2 -> o-cresol + m-cresol + p-cresol + NADP+ (product: 48% o-cresol, 11% m-cresol, 41% p-cresol)

McCormick, M.S.; Lippard, S.J. Analysis of substrate access to active sites in bacterial multicomponent monooxygenase hydroxylases: X-ray crystal structure of xenon-pressurized phenol hydroxylase from Pseudomonas sp. OX1 (2011), Biochemistry, 50, 11058-11069.
Organisms: Pseudomonas sp., Pseudomonas sp. OX1
Crystal structure: computational analyses of the hydrophobic cavities in the hydroxylase alpha-subunits of phenol hydroxylase. Among the xenon-binding sites observed in phenol hydroxylase, more than 80% are localized entirely within the alpha-subunit, and 70% of those occur in the hydrophobic cavities. The hydrophobicity of a large majority of side chain residues contributing to the xenon-binding sites in the phenol hyroxylase alpha-subunit are conserved among bacterial multicomponent monooxygenases. The xenon sites delineate the path of transport of dioxygen to the diiron center during catalysis [Pseudomonas sp.]
Names used: PHH [Pseudomonas sp.]

Tinberg, C.E.; Song, W.J.; Izzo, V.; Lippard, S.J. Multiple roles of component proteins in bacterial multicomponent monooxygenases: phenol hydroxylase and toluene/o-xylene monooxygenase from Pseudomonas sp. OX1 (2011), Biochemistry, 50, 1788-1798.
Organisms: Pseudomonas sp., Pseudomonas sp. OX1
Natural substrates and products: only complete enzyme systems containing all three or four protein components are capable of oxidizing phenol. The electron-transfer components exert regulatory effects on substrate oxidation processes taking place at the hydroxylase actives sites, most likely through allostery. The regulatory proteins facilitate the electron-transfer step in the hydrocarbon oxidation cycle in the absence of phenol. Under these conditions, electron consumption is coupled to H2O2 formation in a hydroxylase-dependent manner [Pseudomonas sp., Pseudomonas sp. OX1]
Cofactors: [2Fe-2S]-center (under ideal conditions, the hydroxylated product yield is about 50% of the diiron centers, suggesting that the enzyme operates by half-sites reactivity mechanisms) [Pseudomonas sp.]

Turek, M.; Vilimkova, L.; Kremlackova, V.; Paca Jr., J.; Halecky, M.; Paca, J.; Stiborova, M. Isolation and partial characterization of extracellular NADPH-dependent phenol hydroxylase oxidizing phenol to catechol in Comamonas testosteroni (2011), Neuroendocrinol. Lett., 32, 137-145.
Organisms: Comamonas testosteroni
Protein: Pb50
Substrates and products: phenol + NADPH + H+ + O2 -> catechol + NADP+ + H2O
Cofactors: NADPH (strictly required)
Localisation: cytosol (low activity); extracellular (16fold higher activity than in cytosol)
Subunits: tetramer (4 * 60000, SDS-PAGE)
Molecular weight: 60000 Da (4 * 60000, SDS-PAGE); 240000 Da (gel filtration)
pH optimum: 7.6

Szoekoel, J.; Rucka, L.; Simcikova, M.; Halada, P.; Nesvera, J.; Patek, M. Induction and carbon catabolite repression of phenol degradation genes in Rhodococcus erythropolis and Rhodococcus jostii (2014), Appl. Microbiol. Biotechnol., 98, 8267-8279 .
Organisms: Rhodococcus erythropolis, Rhodococcus erythropolis CCM2595, Rhodococcus jostii
Natural substrates and products: phenol + NADPH + H+ + O2 -> catechol + NADP+ + H2O [Rhodococcus erythropolis, Rhodococcus jostii, Rhodococcus erythropolis CCM2595]
Cofactors: NADPH [Rhodococcus erythropolis, Rhodococcus jostii]
Names used: phenol hydroxylase [Rhodococcus erythropolis, Rhodococcus jostii]; PHH [Rhodococcus erythropolis, Rhodococcus jostii]

Shi, S.; Qu, Y.; Tan, L.; Ma, F. Biosynthesis of 1,2-dihydroxydibenzofuran by magnetically immobilized cells of Escherichia coli expressing phenol hydroxylase in liquid-liquid biphasic systems (2015), Biores. Technol., 197, 72-78 .
Organisms: Arthrobacter sp. W1
Natural substrates and products: phenol + NADPH + H+ + O2 -> catechol + NADP+ + H2O
Substrates and products: dibenzofuran + NADPH + H+ + O2 -> 1,2-dihydroxydibenzofuran + NADP+ + H2O
Cofactors: NADPH
Cloning: expressed in Escherichia coli BL21(DE3) cells
Names used: phenol hydroxylase